# DnaJ homolog subfamily A member 3
KEGG ortholog K09504
Symbol: DNAJA3

Pathways
* Viral carcinogenesis (map05203)

Functional classification
* KEGG Orthology (KO) > Brite Hierarchies > Protein families: genetic information processing > Chaperones and folding catalysts
* KEGG Orthology (KO) > Brite Hierarchies > Protein families: genetic information processing > Mitochondrial biogenesis
* Chaperones and folding catalysts > Heat shock proteins > HSP40 / DNAJ
* Mitochondrial biogenesis > Mitochondrial protein import machinery > Matrix > Other matrix factors

Genes in model organisms
* Homo sapiens (human): DNAJA3
* Mus musculus (house mouse): Dnaja3
* Drosophila melanogaster (fruit fly): CG5504
* Caenorhabditis elegans (nematode): dnj-10
* Rattus norvegicus (rat): Dnaja3
* Danio rerio (zebrafish): dnaja3a, dnaja3b

References
* Linnoila J et al. A mammalian homolog of Drosophila tumorous imaginal discs, Tid1, mediates agrin signaling at the neuromuscular junction. Neuron 60:625-41 (2008) doi:10.1016/j.neuron.2008.09.025
* Elwi AN et al. Mitochondrial chaperone DnaJA3 induces Drp1-dependent mitochondrial fragmentation. Int J Biochem Cell Biol 44:1366-76 (2012) doi:10.1016/j.biocel.2012.05.004
